Organism: Homo sapiens

Receptors in cell-cell communication lists:
1. GLRA1+GLRB: listed by CellChatDB v2; Glycine signalling; non-protein signaling; PMID 9131721
2. GLRA2 (Glycine receptor subunit alpha-2): listed by CellChatDB v2; Glycine signalling; non-protein signaling; PMID 9131721

Ligand: SLC6A9+SHMT2